MNXR157227: Exchange of 25-Hydroxycholesterol

Reaction: 25-hydroxycholesterol (MNXM740834) [side 1] = 25-hydroxycholesterol (MNXM740834) [side 2]
Mass and charge balanced. Transport between compartments.
Compounds:
- 25-hydroxycholesterol (MNXM740834; chebi:42977), C27H46O2, charge 0, SMILES C[C@H](CCCC(C)(C)O)[C@H]1CC[C@H]2[C@@H]3CC=C4C[C@@H](O)CC[C@]4(C)[C@H]3CC[C@]12C

The same reaction in each source database:
- BiGG EX_xol25oh_e (Exchange of 25-Hydroxycholesterol): 25-Hydroxycholesterol [model boundary] = 25-Hydroxycholesterol [extracellular]
- BiGG XOL25OHte (Transport of 25-Hydroxycholesterol, Extracellular Space, within Lipoproteins): 25-Hydroxycholesterol [extracellular] = 25-Hydroxycholesterol [cytosol]
- BiGG XOL25OHtr (Transport of 25-Hydroxycholesterol, Endoplasmatic Reticulum, within Lipoproteins): 25-Hydroxycholesterol [cytosol] = 25-Hydroxycholesterol [endoplasmic reticulum]
- VMH XOL25OHte: 25-hydroxycholesterol [cytosol] => 25-hydroxycholesterol [extracellular]
- VMH XOL25OHtr: 25-hydroxycholesterol [endoplasmic reticulum] => 25-hydroxycholesterol [cytosol]
